Regulator: CHIR 99021
Type: chemical
Organism: Homo sapiens
Identifier: CHEBI:91091

Targets:
CHIR 99021 (chemical) down-regulates GSK3A by chemical inhibition. Other
CHIR 99021 (chemical) down-regulates GSK3B by chemical inhibition. Other